nocardicin-A epimerase
Rhea reaction RHEA:42132

Enzyme classification: EC 5.1.1.14, nocardicin-A epimerase
Equation: isonocardicin C = nocardicin C
Left side:
- isonocardicin C [isonocardicin C dizwitterion]: CHEBI:131920; formula C23H26N4O8, charge 0; SMILES [NH3+][C@@H](CCOc1ccc([C@@H]([NH3+])C(=O)N[C@H]2CN([C@@H](C(=O)[O-])c3ccc(O)cc3)C2=O)cc1)C(=O)[O-]
Right side:
- nocardicin C [nocardicin C dizwitterion]: CHEBI:131948; formula C23H26N4O8, charge 0; SMILES [NH3+][C@H](CCOc1ccc([C@@H]([NH3+])C(=O)N[C@H]2CN([C@@H](C(=O)[O-])c3ccc(O)cc3)C2=O)cc1)C(=O)[O-]
Reaction SMILES (left to right): [NH3+][C@@H](C(=O)N[C@H]1CN([C@@H](C(=O)[O-])C2=CC=C(O)C=C2)C1=O)C1=CC=C(OCC[C@H]([NH3+])C(=O)[O-])C=C1>>[NH3+][C@@H](C(=O)N[C@H]1CN([C@@H](C(=O)[O-])C2=CC=C(O)C=C2)C1=O)C1=CC=C(OCC[C@@H]([NH3+])C(=O)[O-])C=C1
Status: approved, chemically balanced.
Gene Ontology function: GO:0050143 nocardicin-A epimerase activity
Cross-references: MetaCyc RXN-17843; KEGG R10883

Enzymes curated in Swiss-Prot (1 proteins, 1 organisms):
- Nocardia uniformis subsp. tsuyamanensis: nocJ, Nocardicin C-9' epimerase (Q5J1R2; experimental; PMID:15252031)

Literature: PMID:15629944, PMID:15252031
